# Disulfanidesulfonate
KEGG compound C23160
Also called: Disulfane monosulfonate

Properties:
- Formula: H2S3O3
- Exact mass: 145.9166
- Mol weight: 146.22

Reactions:
- Tetrathionate + H2O <=> Sulfate + Disulfanidesulfonate (R13686, EC 3.12.1.2)
- Disulfanidesulfonate <=> Thiosulfate + Sulfur + H+ (R13687)

Cross-references:
- PubChem: 528799010
